Subunit: CYLD
Organism: Homo sapiens

Complexes listed under this subunit:
CYLD x2 [PDB; PDB:2vhf]
SPATA2-CYLD complex: CYLD, SPATA2 [CORUM; PMID 27591049]